Organism: Arabidopsis thaliana
Category: Metabolite Pathway / Signaling

Summary
Jasmonic acid is an organic compound belonging to the family of jasmonates compounds found in many plants including jasmine. It functions as a phytohormone and is involved in many crucial physiological roles associated with plant growth and reproduction. Jasmonic acid is also commonly employed by plants as a defense mechanism. Jasmonic acid is synthesized from alpha-linoleic acid in a multi-step reaction in the chloroplast that yields dinor-12-oxo-phytodienoate (OPDA) before being transported onto the peroxisome where three enzymes -- acyl coenzyme A oxidase, OPC4-3-ketoacyl-CoA thiolase, and peroxisomal fatty acid beta-oxidation multifunctional protein A1M1 -- play important roles in the final synthesis alongside coenzyme A.

Steps
1. Oxygen + α-Linolenic acid => 13(S)-HPOTE; enzyme: Lipoxygenase (eIF4E3, LOX2); EC 1.13.11.12; in Chloroplast
2. 13(S)-HPOTE => (9Z,13S,15Z)-12,13-epoxyoctadeca-9,11,15-trienoate + Water; enzyme: Allene oxide synthase, chloroplastic (AOS); EC 4.2.1.92; in Chloroplast
3. (9Z,13S,15Z)-12,13-epoxyoctadeca-9,11,15-trienoate => Dinor-12-oxo-phytodienoate; enzyme: Allene oxide cyclase 2, chloroplastic (AOC2); EC 5.3.99.6; in Chloroplast
4. Hydrogen Ion + Dinor-12-oxo-phytodienoate + NADPH => 8-[(1R,2R)-3-oxo-2-{(Z)-pent-2-enyl}cyclopentyl]octanoate + NADP; enzyme: 12-oxophytodienoate reductase 3 (OPR3); EC 1.3.1.42; in Peroxisome
5. Coenzyme A + Adenosine triphosphate + 8-[(1R,2R)-3-oxo-2-{(Z)-pent-2-enyl}cyclopentyl]octanoate => Pyrophosphate + Adenosine monophosphate + 3-oxo-2-(cis-2'-pentenyl)-cyclopentane-1-octanoyl-CoA; enzyme: 4-coumarate--CoA ligase-like 5 (OPCL1); EC 6.2.1.-; in Peroxisome
6. Oxygen + 3-oxo-2-(cis-2'-pentenyl)-cyclopentane-1-octanoyl-CoA => Hydrogen peroxide + 3-oxo-2-(cis-2'-pentenyl)-cyclopentane-1-(E-octa-2-enoyl)-CoA; enzyme: acyl coenzyme A oxidase (ACX1); in Peroxisome
7. Water + 3-oxo-2-(cis-2'-pentenyl)-cyclopentane-1-(E-octa-2-enoyl)-CoA => 3-oxo-2-(cis-2'-pentenyl)-cyclopentane-1-(3R-hydroxyoctanoyl)-CoA; enzyme: peroxisomal fatty acid beta-oxidation multifunctional protein A1M1 (AIM1); in Peroxisome
8. 3-oxo-2-(cis-2'-pentenyl)-cyclopentane-1-(3R-hydroxyoctanoyl)-CoA + NAD => 3-oxo-2-(cis-2'-pentenyl)-cyclopentane-1-(3-oxooctanoyl)-CoA + NADH + Hydrogen Ion; enzyme: peroxisomal fatty acid beta-oxidation multifunctional protein A1M1 (AIM1); in Peroxisome
9. Coenzyme A + 3-oxo-2-(cis-2'-pentenyl)-cyclopentane-1-(3-oxooctanoyl)-CoA => Acetyl-CoA + 3-oxo-2-(cis-2'-pentenyl)-cyclopentane-1-hexanoyl-CoA; enzyme: OPC4-3-ketoacyl-CoA thiolase (PKT3); in Peroxisome
10. Oxygen + 3-oxo-2-(cis-2'-pentenyl)-cyclopentane-1-hexanoyl-CoA => 3-oxo-2-(cis-2'-pentenyl)-cyclopentane-1-(E-hexa-2-enoyl)-CoA + Hydrogen peroxide; enzyme: acyl coenzyme A oxidase (ACX1); in Peroxisome
11. 3-oxo-2-(cis-2'-pentenyl)-cyclopentane-1-(E-hexa-2-enoyl)-CoA + Water => 3-oxo-2-(cis-2'-pentenyl)-cyclopentane-1-(3R-hydroxyhexanoyl)-CoA; enzyme: peroxisomal fatty acid beta-oxidation multifunctional protein A1M1 (AIM1); in Peroxisome
12. 3-oxo-2-(cis-2'-pentenyl)-cyclopentane-1-(3R-hydroxyhexanoyl)-CoA + NAD => NADH + Hydrogen Ion + 3-oxo-2-(cis-2'-pentenyl)-cyclopentane-1-(3-oxohexanoyl)-CoA; enzyme: peroxisomal fatty acid beta-oxidation multifunctional protein A1M1 (AIM1); in Peroxisome
13. Coenzyme A + 3-oxo-2-(cis-2'-pentenyl)-cyclopentane-1-(3-oxohexanoyl)-CoA => Acetyl-CoA + 3-oxo-2-(cis-2'-pentenyl)-cyclopentane-1-butanoyl-CoA; enzyme: OPC4-3-ketoacyl-CoA thiolase (PKT3); in Peroxisome
14. Oxygen + 3-oxo-2-(cis-2'-pentenyl)-cyclopentane-1-butanoyl-CoA => 3-oxo-2-(cis-2'-pentenyl)-cyclopentane-1-(E-buta-2-enoyl)-CoA + Hydrogen peroxide; enzyme: acyl coenzyme A oxidase (ACX1); in Peroxisome
15. 3-oxo-2-(cis-2'-pentenyl)-cyclopentane-1-(E-buta-2-enoyl)-CoA + Water => 3-oxo-2-(cis-2'-pentenyl)-cyclopentane-1-(3R-hydroxybutanoyl)-CoA; enzyme: peroxisomal fatty acid beta-oxidation multifunctional protein A1M1 (AIM1); in Peroxisome
16. 3-oxo-2-(cis-2'-pentenyl)-cyclopentane-1-(3R-hydroxybutanoyl)-CoA + NAD => 3-oxo-2-(cis-2'-pentenyl)-cyclopentane-1-(3-oxobutanoyl)-CoA + NADH + Hydrogen Ion; enzyme: peroxisomal fatty acid beta-oxidation multifunctional protein A1M1 (AIM1); in Peroxisome
17. Coenzyme A + 3-oxo-2-(cis-2'-pentenyl)-cyclopentane-1-(3-oxobutanoyl)-CoA => (+)-7-epi-jasmonoyl-CoA + Acetyl-CoA; enzyme: OPC4-3-ketoacyl-CoA thiolase (PKT3); in Peroxisome
18. (+)-7-epi-jasmonoyl-CoA + Water => Coenzyme A + (+)-7-epi-jasmonate + Hydrogen Ion; in Peroxisome
19. (+)-7-epi-jasmonate <=> Jasmonic acid; spontaneous; in Peroxisome

Linked pathways
Alpha-linolenic acid metabolism

Proteins
Lipoxygenase 2, chloroplastic (LOX2, P38418); Eukaryotic translation initiation factor 4E-2 (eIF4E3, Q9C7P2); Allene oxide synthase, chloroplastic (AOS, Q96242); acyl coenzyme A oxidase (ACX1, O65202); peroxisomal fatty acid beta-oxidation multifunctional protein A1M1 (AIM1, Q9ZPI6); OPC4-3-ketoacyl-CoA thiolase (PKT3, Q56WD9); Allene oxide cyclase 2, chloroplastic (AOC2, Q9LS02); 12-oxophytodienoate reductase 3 (OPR3, Q9FUP0); 4-coumarate--CoA ligase-like 5 (OPCL1, Q84P21)

Metabolites
(+)-7-epi-jasmonate; (+)-7-epi-jasmonoyl-CoA; (9Z,13S,15Z)-12,13-epoxyoctadeca-9,11,15-trienoate; 13(S)-HPOTE; 3-oxo-2-(cis-2'-pentenyl)-cyclopentane-1-(3-oxobutanoyl)-CoA; 3-oxo-2-(cis-2'-pentenyl)-cyclopentane-1-(3-oxohexanoyl)-CoA; 3-oxo-2-(cis-2'-pentenyl)-cyclopentane-1-(3-oxooctanoyl)-CoA; 3-oxo-2-(cis-2'-pentenyl)-cyclopentane-1-(3R-hydroxybutanoyl)-CoA; 3-oxo-2-(cis-2'-pentenyl)-cyclopentane-1-(3R-hydroxyhexanoyl)-CoA; 3-oxo-2-(cis-2'-pentenyl)-cyclopentane-1-(3R-hydroxyoctanoyl)-CoA; 3-oxo-2-(cis-2'-pentenyl)-cyclopentane-1-(E-buta-2-enoyl)-CoA; 3-oxo-2-(cis-2'-pentenyl)-cyclopentane-1-(E-hexa-2-enoyl)-CoA; 3-oxo-2-(cis-2'-pentenyl)-cyclopentane-1-(E-octa-2-enoyl)-CoA; 3-oxo-2-(cis-2'-pentenyl)-cyclopentane-1-butanoyl-CoA; 3-oxo-2-(cis-2'-pentenyl)-cyclopentane-1-hexanoyl-CoA; 3-oxo-2-(cis-2'-pentenyl)-cyclopentane-1-octanoyl-CoA; 8-[(1R,2R)-3-oxo-2-{(Z)-pent-2-enyl}cyclopentyl]octanoate; Acetyl-CoA; Adenosine monophosphate; Adenosine triphosphate; Coenzyme A; Dinor-12-oxo-phytodienoate; Hydrogen Ion; Hydrogen peroxide; Jasmonic acid; NAD; NADH; NADP; NADPH; Oxygen; Pyrophosphate; Water; α-Linolenic acid

References
PMID 19716757, PMID 17085685, PMID 23518581, PMID 8290626, PMID 11130713, PMID 27862469, PMID 11130712, PMID 16343979, PMID 8756596, PMID 10420644, PMID 9501997, PMID 12777050, PMID 10819329, PMID 29291349

Pathway: Jasmonic Acid Biosynthesis (SMP0121206, PW122500)